1,6-anhydro-N-acetylmuramate degradation in Gluconobacter oxydans (strain 621H) (Gluconobacter suboxydans)

Class: Amino-sugar metabolism

Member: Anhydro-N-acetylmuramic acid kinase, gene anmK (GOX0876), UniProt Q5FSJ7, EC 2.7.1.170
  1,6-anhydro-N-acetyl-beta-muramate + ATP + H2O = N-acetyl-D-muramate 6-phosphate + ADP + H(+) [RHEA:24952]
  Function: Catalyzes the specific phosphorylation of 1,6-anhydro-N-acetylmuramic acid (anhMurNAc) with the simultaneous cleavage of the 1,6-anhydro ring, generating MurNAc-6-P. Is required for the utilization of anhMurNAc either imported from the medium or derived from its own cell wall murein, and thus plays a role in cell wall recycling.
  Evidence for the pathway: by sequence model
